CTSV (cathepsin V)
Homo sapiens, CollecTRI2

Regulator class: candidate transcription cofactor
Content: signed links from curated resources and from text mining of abstracts (ExTRI2); counts in brackets are statements of an increase or a decrease

Activated targets (7):
- CUX1 (cut like homeobox 1): ExTRI2; PMID 24019958
- SQSTM1 (sequestosome 1): ExTRI2 (2 up, 0 down); PMID 31591651
- PENK (proenkephalin): ExTRI2 (4 up, 0 down); PMID 17244622
- ANXA3 (annexin A3): ExTRI2; PMID 19368812
- NPY (neuropeptide Y): ExTRI2; PMID 18410501
- TYMS (thymidylate synthetase): ExTRI2; PMID 12089154
- GSK3B (glycogen synthase kinase 3 beta): ExTRI2; PMID 12923068

Repressed targets (2):
- CLDN1 (claudin 1): ExTRI2 (0 up, 3 down); PMID 26655064
- CST3 (cystatin C): ExTRI2; PMID 9432134

Targets with no sign in the literature, given a positive sign by the database's default rules (7):
- AQP2 (aquaporin 2): ExTRI2; PMID 19996160
- AQP3 (aquaporin 3 (Gill blood group)): ExTRI2; PMID 19996160
- CCNB1 (cyclin B1): ExTRI2; PMID 31444477
- CHGA (chromogranin A): ExTRI2; PMID 19372204
- DKK1 (dickkopf Wnt signaling pathway inhibitor 1): ExTRI2; PMID 15942669
- GCG (glucagon): ExTRI2; PMID 7340337
- KNG1 (kininogen 1): ExTRI2; PMID 16207091
